MNXR201623: reaction in the MetaNetX namespace

Reaction: PMF [side 1] + L-phenylalanyl-L-leucine [side 1] = PMF [side 2] + L-phenylalanyl-L-leucine [side 2]
Mass and charge balanced. Transport between compartments.
Compounds:
- PMF (MNXM01; mnx:PMF), H, charge 1, SMILES [H+]
- L-phenylalanyl-L-leucine (MNXM730738; chebi:190710), C15H22N2O3, charge 0, SMILES CC(C)C[C@H](NC(=O)[C@@H]([NH3+])CC1=CC=CC=C1)C(=O)[O-]

The same reaction in each source database:
- Rhea 71699: L-phenylalanyl-L-leucine(out) + H(+)(out) = L-phenylalanyl-L-leucine(in) + H(+)(in)
